# NmlR regulon

Organism: Polaromonas naphthalenivorans CJ2
Source: RegPrecise 3
Regulator type: Transcription factor
Regulation mode: activator
Size: 2 genes in 1 operons
Method: comparative genomics reconstruction; positions are relative to the first gene's start codon

Regulated operons:
- nmlR-pcaC. Site: CTTGGAGCGCGCTCTAAC at -35 (score 4.8). Genes: nmlR (Pnap_2189): Carbonyl stress transcriptional regulator, MerR family; pcaC (Pnap_2188): 4-carboxymuconolactone decarboxylase (EC 4.1.1.44).

Biological process: Carbonyl stress response
Effector: Diamide
Regulator family: MerR
Regulator locus tag: Pnap_2189
Regulog: NmlR - Comamonadaceae
